A biochemical reaction

Equation:
Propanoyl-CoA + Oxygen <=> Propenoyl-CoA + Hydrogen peroxide

Compounds:
- Oxygen (C00007, O2)
- Hydrogen peroxide (C00027, H2O2)
- Propanoyl-CoA (C00100, C24H40N7O17P3S)
- Propenoyl-CoA (C00894, C24H38N7O17P3S)

Substrate-product pairs:
- Propanoyl-CoA / Propenoyl-CoA (RC00095)

Pathways:
- beta-Alanine metabolism (map00410)
- Propanoate metabolism (map00640)
- Metabolic pathways (map01100)
- Carbon metabolism (map01200)

Modules:
- Malonate semialdehyde pathway, propanoyl-CoA => acetyl-CoA (M00013)

The reaction described above: propanoyl-CoA:oxygen 2-oxidoreductase
KEGG reaction R12356

Enzymes:
- acyl-CoA oxidase (EC 1.3.3.6)

Orthologs:
- acyl-CoA oxidase (ACOX1_3, POX1, K00232): human ACOX1, ACOX3; budding yeast POX1; Arabidopsis ACX3, ACX6, ACX5, AT3G06690, ACX4, ACX1, ACX2
